Left side:
- berkeleyone A: CHEBI:69024; formula C26H38O6, charge 0; SMILES C=C1[C@@]2(C)C[C@H]3[C@]4(C)CC[C@@H](O)C(C)(C)[C@H]4CC[C@]3(C)[C@]1(C(=O)OC)C(=O)[C@@](C)(O)C2=O
- 2-oxoglutarate [2-oxoglutarate(2−)]: CHEBI:16810; formula C5H4O5, charge -2; SMILES O=C([O-])CCC(=O)C(=O)[O-]
- O2 [dioxygen]: CHEBI:15379; formula O2, charge 0; SMILES O=O
Right side:
- preaustinoid A: CHEBI:69023; formula C26H36O6, charge 0; SMILES C=C1[C@@]2(C)C[C@H]3[C@]4(C)CCC(=O)C(C)(C)[C@H]4CC[C@]3(C)[C@]1(C(=O)OC)C(=O)[C@@](C)(O)C2=O
- succinate [succinate(2−)]: CHEBI:30031; formula C4H4O4, charge -2; SMILES O=C([O-])CCC(=O)[O-]
- CO2 [carbon dioxide]: CHEBI:16526; formula CO2, charge 0; SMILES O=C=O
- H2O [water]: CHEBI:15377; formula H2O, charge 0; SMILES O
Reaction SMILES (left to right): [H][C@@]12C[C@]3(C)C(=C)[C@@](C(=O)OC)(C(=O)[C@@](C)(O)C3=O)[C@@]1(C)CC[C@]1([H])C(C)(C)[C@H](O)CC[C@@]21C.O=C([O-])CCC(=O)C(=O)[O-].O=O>>[H][C@@]12C[C@]3(C)C(=C)[C@@](C(=O)OC)(C(=O)[C@@](C)(O)C3=O)[C@@]1(C)CC[C@]1([H])C(C)(C)C(=O)CC[C@@]21C.O=C([O-])CCC(=O)[O-].O=C=O.[H]O[H]
Status: approved, chemically balanced.

Enzymes curated in Swiss-Prot (3 proteins, 3 organisms):
- Aspergillus nidulans (strain FGSC A4 / ATCC 38163 / CBS 112.46 / NRRL 194 / M139) (Emericella nidulans): ausE, Multifunctional dioxygenase ausE (Q5AR34; physiological direction left-to-right; experimental; PMID:23865690)
- Aspergillus calidoustus: ausE, Multifunctional dioxygenase ausE (A0A0U5GHG9; physiological direction left-to-right; by similarity)
- Penicillium brasilianum: ausE, Multifunctional dioxygenase ausE (A0A0F7TZD6; physiological direction left-to-right; by similarity)

Literature: PMID:23865690

These participants make up RHEA:65144: berkeleyone A + 2-oxoglutarate + O2 = preaustinoid A + succinate + CO2 + H2O
